Taste 2 receptors
Class: G protein-coupled receptor

Members:
- TAS2R1: TAS2R1 (taste 2 receptor member 1)
- TAS2R2: TAS2R2 (taste 2 receptor member 2 (gene/pseudogene))
- TAS2R3: TAS2R3 (taste 2 receptor member 3)
- TAS2R4: TAS2R4 (taste 2 receptor member 4)
- TAS2R5: TAS2R5 (taste 2 receptor member 5)
- TAS2R7: TAS2R7 (taste 2 receptor member 7)
- TAS2R8: TAS2R8 (taste 2 receptor member 8)
- TAS2R9: TAS2R9 (taste 2 receptor member 9)
- TAS2R10: TAS2R10 (taste 2 receptor member 10)
- TAS2R13: TAS2R13 (taste 2 receptor member 13)
- TAS2R14: TAS2R14 (taste 2 receptor member 14)
- TAS2R16: TAS2R16 (taste 2 receptor member 16)
- TAS2R19: TAS2R19 (taste 2 receptor member 19)
- TAS2R20: TAS2R20 (taste 2 receptor member 20)
- TAS2R30: TAS2R30 (taste 2 receptor member 30)
- TAS2R31: TAS2R31 (taste 2 receptor member 31)
- TAS2R38: TAS2R38 (taste 2 receptor member 38)
- TAS2R39: TAS2R39 (taste 2 receptor member 39)
- TAS2R40: TAS2R40 (taste 2 receptor member 40)
- TAS2R41: TAS2R41 (taste 2 receptor member 41)
- TAS2R42: TAS2R42 (taste 2 receptor member 42)
- TAS2R43: TAS2R43 (taste 2 receptor member 43)
- TAS2R45: TAS2R45 (taste 2 receptor member 45)
- TAS2R46: TAS2R46 (taste 2 receptor member 46)
- TAS2R50: TAS2R50 (taste 2 receptor member 50)
- TAS2R60: TAS2R60 (taste 2 receptor member 60)